Relations of Homo sapiens IVD in KEGG, through Pathway Commons
Pathway Commons derived these pairs by rule from the database's reactions. Any PMIDs belong to those reactions, and may not test the pair.

IVD catalyses a step that follows the step catalysed by GPD2; HMOX1; HMOX2; L2HGDH.